Complex: Clathrin complex
Organism: Schizosaccharomyces pombe 972h-
Complex Portal accession: CPX-26724
Assembly: Heterohexamer

Building block of the polyhedral coat of coated pits and vesicles, forming a polymeric mechanical scaffold on the vesicle surface. Clathrin-coated vesicles participate in selective protein transport processes from the plasma membrane and the Golgi complex, including endocytosis, sorting of newly made lysosomal proteins, secretory granule formation and localization of certain Golgi membrane proteins.

Properties: The three clathrin heavy chains and three clathrin light chains are organized into a symmetrical three-legged structure called a triskelion. CLC1 has a central heptad repeat and a C-terminal helical domain that interact with the CHC1 proximal domain and the trimerization helices, respectively. CLC1 increases the rigidity of CHC1 cages.

Gene Ontology: clathrin coat assembly (GO:0048268); structural molecule activity (GO:0005198); clathrin complex (GO:0071439)

Components:
chc1 (Probable clathrin heavy chain, UniProt Q10161), 3 copies
clc1 (Clathrin light chain, UniProt Q9USP6), 3 copies

Evidence: biological system reconstruction evidence based on inference from background scientific knowledge used in manual assertion (ECO:0005547)
References: PMID 40645175